Data on one enzyme class from the literature (BRENDA) (part 3 of 3)
Reaction: ATP + glycine + tRNAGly = AMP + diphosphate + glycyl-tRNAGly

Molecular weight:
- primary structure of both subunits; Escherichia coli [Webster 1983]
- 117000 Da (isozyme GlyRS2); Arabidopsis thaliana [Duchene 2001]
- 117000 Da (x * 117000, SDS-PAGE); Arabidopsis thaliana [Uwer 1998]
- 135000-142000 Da (sucrose density gradient centrifugation, dimeric enzyme form); Saccharomyces cerevisiae [Kern 1981]
- 155000 Da (gel filtration, calculation from sedimentation constant); Bombyx mori [Wu 1995]
- 158000-160000 Da (PAGE under nondenaturing conditions, gel filtration, dimeric enzyme form); Saccharomyces cerevisiae [Kern 1981]
- 160000 Da (gel filtration, sedimentation velocity); Bombyx mori [Dignam 1984]
- 189000 Da (gel filtration, mitochondrial enzyme); Bos taurus [Walker 1983]
- 202000 Da (gel filtration, cytoplasmic enzyme); Bos taurus [Walker 1983]
- 205000 Da (high speed sedimentation equilibrium measurement); Escherichia coli [McDonald 1980]
- 210000 Da (sucrose density gradient centrifugation, tetrameric enzyme form); Saccharomyces cerevisiae [Kern 1981]
- 226000 Da (gel filtration, enzyme form E1); Brevibacillus brevis [Surguchov 1975]
- 227000 Da (sedimentation equilibrium ultracentrifugation); Escherichia coli [Ostrem 1974]
- 230000 Da (gel filtration); Bombyx mori [Kawakami 1985]
- 240000 Da (PAGE); Escherichia coli [Ostrem 1974]
- 250000 Da (PAGE under nondenaturing conditions, gel filtration, tetrameric enzyme form); Saccharomyces cerevisiae [Kern 1981]
- 27000 Da (2-3 * 27000, about, partially processed isozyme GlyRS1, SDS-PAGE); Arabidopsis thaliana [Duchene 2001]
- 270000 Da (polyacrylamide 4/30% gradient PAGE); Bombyx mori [Kawakami 1985]
- 30000 Da (2 * 30000 (alpha) + 2 * 81000 (beta), enzyme form E1, SDS-PAGE, 2 * 30000, SDS-PAGE, enzyme form E2, E2 is a component of E1, SDS-PAGE); Brevibacillus brevis [Surguchov 1975]
- 30000 Da (4 * 30000, about, partially processed isozyme GlyRS2, SDS-PAGE); Arabidopsis thaliana [Duchene 2001]
- 33000 Da (2 * 33000 (alpha) + 2 * 80000 (beta), SDS-PAGE); Escherichia coli [Ostrem 1974]
- 40000 Da (x * 40000 + x * 78000, alpha-alpha interactions contibute to the stability of the native enzyme while beta-beta interactions do not, SDS-PAGE); Escherichia coli [McDonald 1980]
- 51000 Da (x * 51000, SDS-PAGE); Thermus thermophilus [Mazauric 1998]
- 57500 Da (2 * 67600 (alpha) + 2 * 57500 (beta), enzyme form isolated in presence of minimal concentrations of dithioerythritol. A dimeric enzyme form is isolated in presence of high concentrations of protease inhibitors and dithioerythritol, SDS-PAGE); Saccharomyces cerevisiae [Kern 1981]
- 66000 Da (gel filtration, enzyme form E2); Brevibacillus brevis [Surguchov 1975]
- 67600 Da (2 * 67600 (alpha) + 2 * 57500 (beta), enzyme form isolated in presence of minimal concentrations of dithioerythritol. A dimeric enzyme form is isolated in presence of high concentrations of protease inhibitors and dithioerythritol, SDS-PAGE); Saccharomyces cerevisiae [Kern 1981]
- 72000 Da (x * 72000, wild-type enzyme, SDS-PAGE); Saccharomyces cerevisiae [Johanson 2003]
- 76919 Da (x * 76919, wild-type enzyme, calculation from nucleotide sequence); Bombyx mori [Wu 1995]
- 77530 x * 77530, calculation from nucleotide sequence; Homo sapiens [Ge 1994]
- 78000 Da (x * 40000 + x * 78000, alpha-alpha interactions contibute to the stability of the native enzyme while beta-beta interactions do not, SDS-PAGE); Escherichia coli [McDonald 1980]
- 80000 Da (2 * 33000 (alpha) + 2 * 80000 (beta), SDS-PAGE); Escherichia coli [Ostrem 1974]
- 80000 Da (2 * 80000, SDS-PAGE); Bombyx mori [Dignam 1984]
- 80000 Da (isozyme GlyRS1); Arabidopsis thaliana [Duchene 2001]
- 81000 Da (2 * 30000 (alpha) + 2 * 81000 (beta), enzyme form E1, SDS-PAGE, 2 * 30000, SDS-PAGE, enzyme form E2, E2 is a component of E1, SDS-PAGE); Brevibacillus brevis [Surguchov 1975]
- 90000 Da (2 * 90000, SDS-PAGE); Bombyx mori [Kawakami 1985]

pH optimum:
- 7-8; Rattus norvegicus [Freist 1996]
- 7.2 (aminoacylation of tRNAGly); Saccharomyces cerevisiae [Kern 1981]
- 7.2 (assay at); Thermus thermophilus, Saccharomyces cerevisiae [Mazauric 1998, Turner 2000, Johanson 2003]
- 7.5 (assay at); Homo sapiens, Mus musculus [Cader 2007, Seburn 2006]
- 7.6 (enzyme form B, ATP-diphosphate exchange and glycine-charging activity); Bombyx mori [Kurosawa 1972a]
- 8 (enzyme form A, glycine-charging activity); Bombyx mori [Kurosawa 1972a]
- 8-8.5; Staphylococcus aureus, Bombyx mori [Niyomporn 1968, Dignam 1984]
- 8.5 (enzyme form A, ATP-diphosphate exchange); Bombyx mori [Kurosawa 1972a]

Temperature optimum:
- wild-type enzyme is active at 42°C, temperature-sensitive mutant enzyme not; Escherichia coli [Roback 1972]
- 30 °C (assay at); Saccharomyces cerevisiae [Johanson 2003]
- 35-40 °C (aminoacylation of tRNAGly); Saccharomyces cerevisiae [Kern 1981]
- 37 °C (assay at); Thermus thermophilus, Saccharomyces cerevisiae, Homo sapiens, Mus musculus [Mazauric 1998, Turner 2000, Cader 2007, Seburn 2006]

Thermal stability:
- 28 °C (half-life of temperature-sensitive mutant: 30 min); Escherichia coli [Roback 1972]
- 50 °C (80% loss of activity after 1 min in absence of substrates, 60% loss of activity after 10 min in presence of aminoethyl-AMP and Mg2+); Escherichia coli [Ostrem 1974]
- 83.2 °C (melting temperature of the alpha-subunit); Aquifex aeolicus [Valencia-Sanchez 2016]

Stability:
- aminoethyl-AMP protects from heat inactivation; Escherichia coli [Ostrem 1974]
- ATP and nonsubstrate ATP analogues render the enzyme more resistant to digestion by several proteases, e.g. thrombin, Arg-C, and chymotrypsin; Bombyx mori [Dignam 2003]
- DTT or 25% glycerol stabilizes; Bombyx mori [Kawakami 1985]
- glycerol required for stabilization; Escherichia coli [Ostrem 1974]
- glycyl-adenylate stabilizes the enzyme; Thermus thermophilus [Mazauric 1998]
- in absence of protease inhibitors and/or dithioerythritol, the enzyme rapidly loses its activity; Saccharomyces cerevisiae [Kern 1981]
- protectors of SH groups at concentrations of 20 mM are required to obtain an optimal aminoacylation rate; Saccharomyces cerevisiae [Kern 1981]
- sensitive to repeated freezing and thawing; Bombyx mori [Dignam 1984]
- unstable after dilution to less than 0.02 mg/ml in absence of nonspecific carrier proteins; Bombyx mori [Dignam 1984]

Storage:
- -15°C, enzyme concentration 0.5 mg/ml, 40% glycerol, 30% loss of activity after 8 months; Escherichia coli [Ostrem 1974]
- -80°C, retains approximately 90% of its activity after 3 months; Bombyx mori [Dignam 1984]

Crystal structure:
- alpha-subunit the enzyme and its complexes with ATP, and ATP and glycine, sitting drop vapor diffusion method, using 0.1 M Bis-Tris propane:NaOH pH 7.0 and 0.7 M magnesium formate (complex with glycine), or 0.1 M Tris-HCl pH 8.5 and 0.3 M magnesium chloride (complex with ATP), or 0.1 M Na2HPO4-citrate acid pH 4.2, 0.2 M lithium sulfate and 20% (w/v) PEG 1000 (complex with ATP and glycine); Campylobacter jejuni subsp. jejuni [Tan 2012]
- apo form of full-length E71G mutant and tRNA-bound mutant complex E71G/C157R, vapor diffusion method, using 13-15% (w/v) PEG 6000, 0.1 M sodium citrate buffer (pH 5.5), and 0.1 M NaCl; Homo sapiens [Deng 2016]
- at 2.75 A resolution; Thermus thermophilus [Logan 1995]
- purified His-tagged wild-type and S581L mutant enzymes, sitting drop vapour diffusion nanocrystallization method, mutant S581L GlyRS from 20% PEG 3350, 0.2 M Na2SO4, 0.1 M Bis-Tris propane, pH 6.5, wild-type GlyRS from 20% PEG 3350, 0.2M sodium bromide, 0.1 M bis-Tris propane pH 8.5, X-ray diffraction structure determination and anaylsis at 2.8A and 3.1 A resolution, respectively; Homo sapiens [Cader 2007]
- purified recombinant soluble enzyme, hanging drop vapour diffusion method, 0.001 ml of 8 mg/ml protein in 10 mM HEPES, pH 7.0, with 20 mM NaCl is mixed with 0.001 ml of reservoir solution containing 10% PEG 6000, 0.1 HEPES pH 6.5, 0.01 Tris-HCl, pH 8.5, 0.5 NaCl and 0.1 magnesium acetate at room temperature, 2 days, X-ray diffraction structure determination and analysis at 3.0 A resolution; Homo sapiens [Xie 2006]
- vapor diffusion method, using 0.2% (w/v) 4-diaminobutane, 0.2% (w/v) cystamine dihydrochloride, 0.2% (w/v) diloxanide furoate, 0.2% (w/v) sarcosine, 0.2% (w/v) spermine, and 0.02 M HEPES sodium (pH 6.8) at a 2:1:1 ratio; Homo sapiens [Qin 2014]

Cloning:
- 2 genes: grs1 encodes mitochondrial and cytoplasmic isozyme, grs2 encodes a mitochondrial dipensable isozyme, expression in Escherichia coli as HIs-tagged proteins, both cytoplasmic and mitochondrial phenotypes of a knockout allele of grs1 are complemented by the expression of the single gene of Schizosaccharomyces pombe, expression of gene grs2 in a grs1-deficient yeast mutant cannot complement the lethal phenotype; Saccharomyces cerevisiae [Turner 2000]
- as a fusion protein with 13 kDa biotinylated tag with an apparent MW of 90 kDa; Homo sapiens [Williams 1995]
- DNA sequence determination and analysis of full-length edd1 wild-type gene, encoding the enzyme, gene contains a chloroplast targeting sequence, determination of the promoter, functional complementation of enzyme-deficient Arabidopsis plants thereby generation of transgenic plants; Arabidopsis thaliana [Uwer 1998]
- DNA sequence determination and analysis, chromosomal localization in region 7p15.1-p15.3, the gene contains only 1 transcriptional start point in 3 different cell lines, but 5 potential initiation codons, expression may be translationally regulated, N-terminal mitochondrial targeting sequence; Homo sapiens [Mudge 1998]
- expressed in Escherichia coli BL21(DE3) cells; Campylobacter jejuni subsp. jejuni, Homo sapiens [Tan 2012, Qin 2014]
- expressed in Escherichia coli Rosetta (DE3) cells; Homo sapiens [Andreev 2012]
- expressed in Nicotiana benthamiana; Oryza sativa Japonica Group [Zheng 2019]
- expressed in Saccharomyces cerevisiae grs1-deficient cells; Thermus thermophilus, Homo sapiens, Arabidopsis thaliana [Chien 2014]
- expressed in Saccharomyces cerevisiae strain InvSc1; Saccharomyces cerevisiae [Wu 2013]
- expression in Escherichia coli; Homo sapiens [Williams 1995, Ge 1994]
- expression of CMT-causing mutant variants and wild-type enzymes in neuroblastoma cells that sprout primitive neurites; Homo sapiens [Nangle 2007]
- expression of His-tagged wild-type and mutant enzymes in Escherichia coli strain BL21(DE3); Homo sapiens [Cader 2007]
- expression of His-tagged wild-type and p552F mutant enzyme in Escherichia coli; Saccharomyces cerevisiae [Johanson 2003]
- expression of wild-type and N-terminally truncated enzyme, the latter lacking 55 N-terminal amino acid residues, in Escherichia coli BL21(DE3); Bombyx mori [Dignam 2001]
- gene GARS, allele-specific expression analysis, expression of wild-type enzyme in Escherichia coli strain BL21(DE3), expression of EGFP-tagged enzyme in COS-7 cells, wild-type GARS-EGFP associates with granules in both the cell body and neurite projections of 42% of EGFP-positive transfected MN-1 cells; Homo sapiens [Antonellis 2006]
- gene GARS, DNA and amino acid sequence determination and analysis, genetic mapping; Mus musculus [Seburn 2006]
- gene GARS, lacking the mitochondrial-specific coding region, expression as C-terminally His6-tagged cytosolic enzyme in Escherichia coli strain BL21(DE3); Homo sapiens [Xie 2006]
- gene glyS, DNA and amino acid sequence determination and analysis, overexpression in Escherichia coli BL21(DE3); Thermus thermophilus [Mazauric 1998]
- gene glyS, GlyRS phylogenetic analysis, deduction of ancestral sequence of GlyRS, and introduction of individual or pairs of ancestral residues into Thermus thermophilus GlyRS resulting in ancestral mutants, which are expressed in Escherichia coli strain BL21(DE3), overview; Thermus thermophilus [Shimizu 2007]
- gene grs1 is essential; Saccharomyces cerevisiae [Magrath 1999]
- overexpression of isozyme GlyRS1 in Escherichia coli strain TG2; Arabidopsis thaliana [Duchene 2001]

Purification:
- 2 enzyme forms: E1 and E2; Brevibacillus brevis [Surguchov 1975]
- glutathione Sepharose column chromatography; Homo sapiens [Mo 2016]
- glutathione-Sepharose column chromatography, and gel filtration; Homo sapiens [Andreev 2012]
- Ni-affinity column chromatography; Campylobacter jejuni subsp. jejuni [Tan 2012]
- Ni-NTA column chromatography; Saccharomyces cerevisiae, Aquifex aeolicus [Wu 2013, Valencia-Sanchez 2016]
- recombinant C-terminally His6-tagged cytosolic enzyme from Escherichia coli strain BL21(DE3) by nickel affinity chromatography; Homo sapiens [Xie 2006]
- recombinant enzyme from Escherichia coli, 10fold; Thermus thermophilus [Mazauric 1998]
- recombinant His-atgged wild-type enzyme and P552F mutant from Escherichia coli; Saccharomyces cerevisiae [Johanson 2003]
- recombinant His-tagged isozymes GlyRS1 and 2 from Escherichia coli; Saccharomyces cerevisiae [Turner 2000]
- recombinant His-tagged wild-type and mutant enzymes from Escherichia coli strain BL21(DE3) by nickel affinity chromatography; Homo sapiens [Cader 2007]
- recombinant isozyme GlyRS1 from Escherichia coli; Arabidopsis thaliana [Duchene 2001]
- Superdex 200 gel filtration; Homo sapiens [Qin 2014]

Renaturation:
- reversible denaturation by urea or guanidine-HCl, wild-type enzyme and N-terminally truncated mutant both dissociate to monomers and exhibit a cooperative transition at higher denaturant concentration, wild-type unfolds by a multistate process and 2 parallel state unfoldings, which are absent in the truncated mutant; Bombyx mori [Dignam 2001]

Application:
- medicine (Charcot-Marie-Tooth disease, CMT, type 2D, a hereditary axonal neuropathy, is caused by mutations in glycyl-tRNA synthetase); Mus musculus, Homo sapiens [Motley 2010]
- medicine (the distribution of mutations in the seven genes identified for hereditary motor neuropathy (HMN) is investigated in a cohort of 112 familial and isolated patients with a diagnosis of HMN. Nine different disease-causing mutations are found in small heat shock 22 kDa protein 8, small heat shock 27 kDa protein 1, Berardinelli-Seip congenital lipodystrophy and senataxin in 17 patients. No mutations are found in glycyl-tRNA synthetase, dynactin 1 and VAPB(VAMP)-associated protein B and C); Homo sapiens [Dierick 2008]
- molecular biology (translation of mRNA for yeast glycyl-tRNA synthetase is alternatively initiated from UUG and a downstream AUG initiation codon. Unlike an AUG initiation codon, efficiency of this non-AUG initiation codon is significantly affected by its sequence context, in particular the nucleotides at positions -3 to -1 relative to the initiation codon. A/A/R (R: A or G) and C/G/C appear to be the most and least favorable sequences at these positions, respectively. Mutation of the native context sequence -3 to -1 from AAA to CGC reduce translation initiation from the UUG codon up to 32fold and resulted in loss of mitochondrial respiration); Saccharomyces cerevisiae [Chen 2008]

Enzyme: EC 6.1.1.14: glycine-tRNA ligase.
Names used:
- the enzyme belongs to the class II of aminoacyl-tRNA synthetases; Thermus thermophilus [Oberthuer 2011]
- GARS; Homo sapiens, Mus musculus, Thermus thermophilus, Arabidopsis thaliana [Dierick 2008, Motley 2010, Andreev 2012, McMillan 2014, Chien 2014]
- Glycine--tRNA ligase; Bombyx mori, Thermus thermophilus, Homo sapiens, Saccharomyces cerevisiae, Phaseolus vulgaris, Arabidopsis thaliana [Dignam 2003, Mazauric 1998, Mudge 1998, Magrath 1999, Turner 2000, Duchene 2001, Dignam 2001, Johanson 2003, Uwer 1998]
- Glycyl translase; Bombyx mori, Thermus thermophilus, Homo sapiens, Saccharomyces cerevisiae, Phaseolus vulgaris, Arabidopsis thaliana [Dignam 2003, Mazauric 1998, Mudge 1998, Magrath 1999, Turner 2000, Duchene 2001, Dignam 2001, Johanson 2003, Uwer 1998]
- glycyl tRNA synthetase; Aquifex aeolicus [Valencia-Sanchez 2016]
- Glycyl-transfer ribonucleate synthetase; Bombyx mori, Thermus thermophilus, Homo sapiens, Saccharomyces cerevisiae, Phaseolus vulgaris, Arabidopsis thaliana [Dignam 2003, Mazauric 1998, Mudge 1998, Magrath 1999, Turner 2000, Duchene 2001, Dignam 2001, Johanson 2003, Uwer 1998]
- Glycyl-transfer ribonucleic acid synthetase; Bombyx mori, Thermus thermophilus, Homo sapiens, Saccharomyces cerevisiae, Phaseolus vulgaris, Arabidopsis thaliana [Dignam 2003, Mazauric 1998, Mudge 1998, Magrath 1999, Turner 2000, Duchene 2001, Dignam 2001, Johanson 2003, Uwer 1998]
- Glycyl-transfer RNA synthetase; Bombyx mori, Thermus thermophilus, Homo sapiens, Saccharomyces cerevisiae, Phaseolus vulgaris, Arabidopsis thaliana [Dignam 2003, Mazauric 1998, Mudge 1998, Magrath 1999, Turner 2000, Duchene 2001, Dignam 2001, Johanson 2003, Uwer 1998]
- Glycyl-tRNA synthetase; Bombyx mori, Thermus thermophilus, Homo sapiens, Saccharomyces cerevisiae, Phaseolus vulgaris, Arabidopsis thaliana, Mus musculus, Campylobacter jejuni subsp. jejuni, Oryza sativa Japonica Group [Dignam 2003, Mazauric 1998, Mudge 1998, Magrath 1999, Turner 2000, Duchene 2001, Dignam 2001, Johanson 2003, Uwer 1998, Xie 2006, Cader 2007, Shimizu 2007, Antonellis 2006, Seburn 2006, Nangle 2007, Xie 2007, Dierick 2008, Motley 2010, Blumen 2010, Oberthuer 2011, Tan 2012, Wu 2013, Andreev 2012, McMillan 2014, Qin 2014]
- Glycyl-tRNA synthetase; further papers [Deng 2016, Mo 2016, Chien 2014, Zheng 2019]
- glycyl-tRNA synthetase 1; Saccharomyces cerevisiae [Chen 2008]
- GlyRS; Bombyx mori, Thermus thermophilus, Homo sapiens, Saccharomyces cerevisiae, Phaseolus vulgaris, Arabidopsis thaliana, Mus musculus, Campylobacter jejuni subsp. jejuni, Aquifex aeolicus [Dignam 2003, Mazauric 1998, Mudge 1998, Magrath 1999, Turner 2000, Duchene 2001, Dignam 2001, Johanson 2003, Uwer 1998, Xie 2006, Cader 2007, Shimizu 2007, Antonellis 2006, Seburn 2006, Nangle 2007, Xie 2007, Oberthuer 2011, Tan 2012, Wu 2013, Qin 2014, Valencia-Sanchez 2016, Deng 2016, Mo 2016, Chien 2014]
- GlyRS1 (isoform); Saccharomyces cerevisiae [Wu 2013]
- GlyRS2 (isoform); Saccharomyces cerevisiae [Wu 2013]
- GRS1; Saccharomyces cerevisiae, Thermus thermophilus, Homo sapiens, Arabidopsis thaliana [Chen 2008, Wu 2013, Chien 2014]
- RA1 (gene name, rice albino 1); Oryza sativa Japonica Group [Zheng 2019]
- Synthetase, glycyl-transfer ribonucleate; Bombyx mori, Thermus thermophilus, Homo sapiens, Saccharomyces cerevisiae, Phaseolus vulgaris, Arabidopsis thaliana [Dignam 2003, Mazauric 1998, Mudge 1998, Magrath 1999, Turner 2000, Duchene 2001, Dignam 2001, Johanson 2003, Uwer 1998]

References:
[Walker 1983] Walker, E.J.; Treacy, G.B.; Jeffrey, P.D. Molecular weights of mitochondrial and cytoplasmic aminoacyl-tRNA synthetases of beef liver and their complexes (1983), Biochemistry, 22, 1934-1941.
[Freist 1996] Freist, W.; Logan, D.T.; Gauss, D.H. Glycyl-tRNA synthetase (1996), Biol. Chem. Hoppe-Seyler, 377, 343-356.
[Williams 1995] Williams, J.; Osvath, S.; Khong, T.F.; Pearse.M.; Power, D. Cloning, sequencing and bacterial expression of human glycine tRNA synthetase (1995), Nucleic Acids Res., 23, 1307-1310.
[Ge 1994] Ge, Q.; Trieu, E.P.; Targoff, I.N. Primary structure and functional expression in human glycyl-tRNA synthetase, an autoantigen in myositis (1994), J. Biol. Chem., 269, 28790-28797.
[Wu 1995] Wu, H.; Nada, S.; Dignam, D. Analysis of truncated forms of Bombyx mori glycyl-tRNA synthetase: Function of an N-terminal structure in RNA binding (1995), Biochemistry, 34, 16327-16336.
[Logan 1995] Logan, D.T.; Mazauric, M.H.; Kern, D.; Moras, D. Crystal structure of glycyl-tRNA synthetase from Thermus thermophilus (1995), EMBO J., 14, 4156-4167.
[Niyomporn 1968] Niyomporn, B.; Dahl, J.L.; Strominger, J.L. Biosynthesis of the peptidoglycan of bacterial cell walls. IX. Purification and properties of glycyl transfer ribonucleic acid synthetase from Staphylococcus aureus (1968), J. Biol. Chem., 243, 773-778.
[Kurosawa 1972a] Kurosawa, S.; Komano, T.; Onodera, K. Glycine activating enzyme in the posterior silkgland of silkworm (1972), Agric. Biol. Chem., 36, 779-784.
[Roback 1972] Roback, E.R.; Friesen, J.D.; Fiil, N.P. A temperature-sensitive glycyl-transfer ribonucleic acid synthetase mutant of Escherichia coli (1972), Can. J. Microbiol., 19, 421-426.
[Ostrem 1974] Ostrem, D.L.; Berg, P. Glycyl transfer ribonucleic acid synthetase from Escherichia coli. Purification, properties, and substrate binding (1974), Biochemistry, 13, 1338-1348.
[Surguchov 1975] Surguchov, A.P.; Surguchova, I.G. Two enzymatically active forms of glycyl-tRNA synthetase from Bacillus brevis (1975), Eur. J. Biochem., 54, 175-184.
[McDonald 1980] McDonald, T.; Breite, L.; Pangburn, K.L.W.; Hom, S.; Manser, J.; Nagel, G.M. Overproduction, purification, and subunit structure of Escherichia coli glycyl transfer ribonucleic acid synthetase (1980), Biochemistry, 19, 1402-1409.
[Kern 1981] Kern, D.; Giege, R.; Ebel, J.P. Glycyl-tRNA synthetase from baker's yeast. Interconversion between active and inactive forms of the enzyme (1981), Biochemistry, 20, 122-131.
[Webster 1983] Webster, T.A.; Gibson, B.W.; Keng, T.; Biemann, K.; Schimmel, P. Primary structures of both subunits of Escherichia coli glycyl-tRNA synthetase (1983), J. Biol. Chem., 258, 10637-10641.
[Dignam 1984] Dignam, S.S.; Dignam, J.D. Glycyl- and alanyl-tRNA synthetases from Bombyx mori. Purification and properties (1984), J. Biol. Chem., 259, 4043-4048.
[Kawakami 1985] Kawakami, M; Nishio, K. Subunit structure and tRNA-binding properties of Bombyx mori glycyl-tRNA synthetase (1985), J. Biochem., 98, 177-186.
[Dignam 2003] Dignam, J.D.; Nada, S.; Chaires, J.B. Thermodynamic characterization of the binding of nucleotides to glycyl-tRNA synthetase (2003), Biochemistry, 42, 5333-5340.
[Mazauric 1998] Mazauric, M.H.; Keith, G.; Logan, D.; Kreutzer, R.; Giege, R.; Kern, D. Glycyl-tRNA synthetase from Thermus thermophilus--wide structural divergence with other prokaryotic glycyl-tRNA synthetases and functional inter-relation with prokaryotic and eukaryotic glycylation systems (1998), Eur. J. Biochem., 251, 744-757.
[Mudge 1998] Mudge, S.J.; Williams, J.H.; Eyre, H.J.; Sutherland, G.R.; Cowan, P.J.; Power, D.A. Complex organisation of the 5'-end of the human glycine tRNA synthetase gene (1998), Gene, 209, 45-50.
[Magrath 1999] Magrath, C.; Hyman, L.E. A mutation in GRS1, a glycyl-tRNA synthetase, affects 3'-end formation in Saccharomyces cerevisiae (1999), Genetics, 152, 129-141.
[Turner 2000] Turner, R.J.; Lovato, M.; Schimmel, P. One of two genes encoding glycyl-tRNA synthetase in Saccharomyces cerevisiae provides mitochondrial and cytoplasmic functions (2000), J. Biol. Chem., 275, 27681-27688.
[Duchene 2001] Duchene, A.M.; Peeters, N.; Dietrich, A.; Cosset, A.; Small, I.D.; Wintz, H. Overlapping destinations for two dual targeted glycyl-tRNA synthetases in Arabidopsis thaliana and Phaseolus vulgaris (2001), J. Biol. Chem., 276, 15275-15283.
[Dignam 2001] Dignam, J.D.; Qu, X.; Chaires, J.B. Equilibrium unfolding of Bombyx mori glycyl-tRNA synthetase (2001), J. Biol. Chem., 276, 4028-4037.
[Johanson 2003] Johanson, K.; Hoang, T.; Sheth, M.; Hyman, L.E. GRS1, a yeast tRNA synthetase with a role in mRNA 3' end formation (2003), J. Biol. Chem., 278, 35923-35930.
[Uwer 1998] Uwer, U.; Willmitzer, L.; Altmann, T. Inactivation of a glycyl-tRNA synthetase leads to an arrest in plant embryo development (1998), Plant Cell, 10, 1277-1294.
[Xie 2006] Xie, W.; Schimmel, P.; Yang, X.L. Crystallization and preliminary X-ray analysis of a native human tRNA synthetase whose allelic variants are associated with Charcot-Marie-Tooth disease (2006), Acta Crystallogr. Sect. F, 62, 1243-1246.
[Cader 2007] Cader, M.Z.; Ren, J.; James, P.A.; Bird, L.E.; Talbot, K.; Stammers, D.K. Crystal structure of human wildtype and S581L-mutant glycyl-tRNA synthetase, an enzyme underlying distal spinal muscular atrophy (2007), FEBS Lett., 581, 2959-2964.
[Shimizu 2007] Shimizu, H.; Yokobori, S.; Ohkuri, T.; Yokogawa, T.; Nishikawa, K.; Yamagishi, A. Extremely thermophilic translation system in the common ancestor commonote: ancestral mutants of Glycyl-tRNA synthetase from the extreme thermophile Thermus thermophilus (2007), J. Mol. Biol., 369, 1060-1069.
[Antonellis 2006] Antonellis, A.; Lee-Lin, S.Q.; Wasterlain, A.; Leo, P.; Quezado, M.; Goldfarb, L.G.; Myung, K.; Burgess, S.; Fischbeck, K.H.; Green, E.D. Functional analyses of glycyl-tRNA synthetase mutations suggest a key role for tRNA-charging enzymes in peripheral axons (2006), J. Neurosci., 26, 10397-10406.
[Seburn 2006] Seburn, K.L.; Nangle, L.A.; Cox, G.A.; Schimmel, P.; Burgess, R.W. An active dominant mutation of glycyl-tRNA synthetase causes neuropathy in a Charcot-Marie-Tooth 2D mouse model (2006), Neuron, 51, 715-726.
[Nangle 2007] Nangle, L.A.; Zhang, W.; Xie, W.; Yang, X.L.; Schimmel, P. Charcot-Marie-Tooth disease-associated mutant tRNA synthetases linked to altered dimer interface and neurite distribution defect (2007), Proc. Natl. Acad. Sci. USA, 104, 11239-11244.
[Xie 2007] Xie, W.; Nangle, L.A.; Zhang, W.; Schimmel, P.; Yang, X.L. Long-range structural effects of a Charcot-Marie-Tooth disease-causing mutation in human glycyl-tRNA synthetase (2007), Proc. Natl. Acad. Sci. USA, 104, 9976-9981.
[Dierick 2008] Dierick, I.; Baets, J.; Irobi, J.; Jacobs, A.; De Vriendt, E.; Deconinck, T.; Merlini, L.; Van den Bergh, P.; Rasic, V.M.; Robberecht, W.; Fischer, D.; Morales, R.J.; Mitrovic, Z.; Seeman, P.; Mazanec, R.; Kochanski, A.; Jordanova, A.; Auer-Grumbach, M.; Helderman-van den Enden, A.T.; Wokke, J.H. Relative contribution of mutations in genes for autosomal dominant distal hereditary motor neuropathies: a genotype-phenotype correlation study (2008), Brain, 131, 1217-1227.
[Chen 2008] Chen, S.; Lin, G.; Chang, K.; Yeh, L.; Wang, C. Translational efficiency of a non-AUG initiation codon is significantly affected by its sequence context in yeast (2008), J. Biol. Chem., 283, 3173-3180.
[Motley 2010] Motley, W.W.; Talbot, K.; Fischbeck, K.H. GARS axonopathy: not every neurons cup of tRNA (2010), Trends Neurosci., 33, 59-66.
[Blumen 2010] Blumen, S.; Drory, V.; Sadeh, M.; El-Ad, B.; Soimu, U.; Groozman, G.; Bouchard, J.; Goldfarb, L. Mutational analysis of glycyl-tRNA synthetase (GARS) gene in Hirayama disease (2010), Amyotroph. Lateral Scler., 11, 237-239.
[Oberthuer 2011] Oberthuer, D.; Eichert, A.; Erdmann, V.A.; Fuerste, J.P.; Betzel, C.h.; Foerster, C. The crystal structure of a Thermus thermophilus tRNAGly acceptor stem microhelix at 1.6 A resolution (2011), Biochem. Biophys. Res. Commun., 404, 245-249.
[Tan 2012] Tan, K.; Zhou, M.; Zhang, R.; Anderson, W.F.; Joachimiak, A. The crystal structures of the alpha-subunit of the alpha2beta2 tetrameric glycyl-tRNA synthetase (2012), J. Struct. Funct. Genomics, 13, 233-239.
[Wu 2013] Wu, Y.H.; Chang, C.P.; Chien, C.I.; Tseng, Y.K.; Wang, C.C. An insertion peptide in yeast glycyl-tRNA synthetase facilitates both productive docking and catalysis of cognate tRNAs (2013), Mol. Cell. Biol., 33, 3515-3523.
[Andreev 2012] Andreev, D.E.; Hirnet, J.; Terenin, I.M.; Dmitriev, S.E.; Niepmann, M.; Shatsky, I.N. Glycyl-tRNA synthetase specifically binds to the poliovirus IRES to activate translation initiation (2012), Nucleic Acids Res., 40, 5602-5614.
[McMillan 2014] McMillan, H.J.; Schwartzentruber, J.; Smith, A.; Lee, S.; Chakraborty, P.; Bulman, D.E.; Beaulieu, C.L.; Majewski, J.; Boycott, K.M.; Geraghty, M.T. Compound heterozygous mutations in glycyl-tRNA synthetase are a proposed cause of systemic mitochondrial disease (2014), BMC Med. Genet., 15, 36 .
[Qin 2014] Qin, X.; Hao, Z.; Tian, Q.; Zhang, Z.; Zhou, C.; Xie, W. Cocrystal structures of glycyl-tRNA synthetase in complex with tRNA suggest multiple conformational states in glycylation (2014), J. Biol. Chem., 289, 20359-20369 .
[Valencia-Sanchez 2016] Valencia-Sanchez, M.I.; Rodriguez-Hernandez, A.; Ferreira, R.; Santamaria-Suarez, H.A.; Arciniega, M.; Dock-Bregeon, A.C.; Moras, D.; Beinsteiner, B.; Mertens, H.; Svergun, D.; Brieba, L.G.; Grotli, M.; Torres-Larios, A. Structural insights into the polyphyletic origins of glycyl tRNA synthetases (2016), J. Biol. Chem., 291, 14430-14446 .
[Deng 2016] Deng, X.; Qin, X.; Chen, L.; Jia, Q.; Zhang, Y.; Zhang, Z.; Lei, D.; Ren, G.; Zhou, Z.; Wang, Z.; Li, Q.; Xie, W. Large conformational changes of insertion 3 in human glycyl-tRNA synthetase (hGlyRS) during catalysis (2016), J. Biol. Chem., 291, 5740-5752 .
[Mo 2016] Mo, Z.; Zhang, Q.; Liu, Z.; Lauer, J.; Shi, Y.; Sun, L.; Griffin, P.R.; Yang, X.L. Neddylation requires glycyl-tRNA synthetase to protect activated E2 (2016), Nat. Struct. Mol. Biol., 23, 730-737 .
[Chien 2014] Chien, C.I.; Chen, Y.W.; Wu, Y.H.; Chang, C.Y.; Wang, T.L.; Wang, C.C. Functional substitution of a eukaryotic glycyl-tRNA synthetase with an evolutionarily unrelated bacterial cognate enzyme (2014), PLoS ONE, 9, e94659 .
[Zheng 2019] Zheng, H.; Wang, Z.; Tian, Y.; Liu, L.; Lv, F.; Kong, W.; Bai, W.; Wang, P.; Wang, C.; Yu, X.; Liu, X.; Jiang, L.; Zhao, Z.; Wan, J. Rice albino 1, encoding a glycyl-tRNA synthetase, is involved in chloroplast development and establishment of the plastidic ribosome system in rice (2019), Plant Physiol. Biochem., 139, 495-503.